Muraro2011_Cytokinin-Auxin_CrossRegulation (BioModels BIOMD0000000416)

Organism: Arabidopsis thaliana
Publication: PMID 21640126
Annotated as: GO:0080036, GO:0009734

This model is from the article:
The influence of cytokinin-auxin cross-regulation on cell-fate determination in Arabidopsis thaliana root development
Muraro D, Byrne H, King J, Voss U, Kieber J, Bennett M. J Theor Biol.2011 Aug 21;283(1):152-67. PMID: 21640126,
Abstract:
Root growth and development in Arabidopsis thaliana are sustained by a specialised zone termed the meristem, which contains a population of dividing and differentiating cells that are functionally analogous to a stem cell niche in animals. The hormones auxin and cytokinin control meristem size antagonistically. Local accumulation of auxin promotes cell division and the initiation of a lateral root primordium. By contrast, high cytokinin concentrations disrupt the regular pattern of divisions that characterises lateral root development, and promote differentiation. The way in which the hormones interact is controlled by a genetic regulatory network. In this paper, we propose a deterministic mathematical model to describe this network and present model simulations that reproduce the experimentally observed effects of cytokinin on the expression of auxin regulated genes. We show how auxin response genes and auxin efflux transporters may be affected by the presence of cytokinin. We also analyse and compare the responses of the hormones auxin and cytokinin to changes in their supply with the responses obtained by genetic mutations of SHY2, which encodes a protein that plays a key role in balancing cytokinin and auxin regulation of meristem size. We show that although shy2 mutations can qualitatively reproduce the effect of varying auxin and cytokinin supply on their response genes, some elements of the network respond differently to changes in hormonal supply and to genetic mutations, implying a different, general response of the network. We conclude that an analysis based on the ratio between these two hormones may be misleading and that a mathematical model can serve as a useful tool for stimulate further experimental work by predicting the response of the network to changes in hormone levels and to other genetic mutations.

Compartments: cell (size 1) GO:0005623

Species
- IAAm: initial 0; UniProt P49677 IAA1; CHEBI:33699
- IAAp: initial 0; UniProt P49677 IAA1
- AuxTIR1: initial 0; CHEBI:22676; UniProt Q570C0 TIR1
- AuxTIAA: initial 0; CHEBI:22676; UniProt Q570C0 TIR1; UniProt P49677 IAA1
- IAAs: initial 0; UniProt P49677 IAA1
- ARFIAA: initial 0; UniProt Q94JM3 ARF2; UniProt P49677 IAA1
- ARF2: initial 0; UniProt Q94JM3 ARF2
- Aux: initial 1; CHEBI:22676
- PINm: initial 0; UniProt Q9SL42 PIN1
- PINp: initial 0; UniProt Q9SL42 PIN1
- ARm: initial 0; UniProt Q9FZ33 AXR4
- ARp: initial 0; UniProt Q9FZ33 AXR4
- TIR1: initial 0; UniProt Q570C0 TIR1
- ARF: initial 0; UniProt Q94JM3 ARF2
- CRm: initial 0; UniProt O82503 CRF1
- CRp: initial 0; UniProt O82503 CRF1
- AHKph: initial 1; UniProt Q9C5U0 AHK4; KEGG C00562
- Ck: initial 1; CHEBI:23530
- ARRBph: initial 0; UniProt Q940D0 ARR1; KEGG C00562
- ARRAph: initial 0; UniProt Q9ZWJ9 ARR2; KEGG C00562
- ARRAm: initial 0; UniProt Q940D0 ARR1
- ARRAp: initial 0; UniProt Q940D0 ARR1
- ARRBp: initial 0; UniProt Q940D0 ARR1
- CkAHKph: initial 0; CHEBI:23530; UniProt Q9C5U0 AHK4
- CkAHK: initial 0; CHEBI:23530; UniProt Q9C5U0 AHK4
- F1: initial 0
- F2: initial 0
- F3: initial 0
- F4: initial 0
- F5a: initial 0
- F5b: initial 0
- F6: initial 0

Reactions
1. r1: (nothing) => IAAm
   modifiers: F1 (raises the rate), F2 (raises the rate), F3 (raises the rate)
   rate = phiIAAp * (lambda1 * F1 + F2 + lambda3 * F3) - IAAm
   GO:0009299
2. r2: (nothing) => IAAp
   modifiers: IAAm, AuxTIR1, AuxTIAA, ARFIAA, ARF
   rate = 1 / eps * (deltaIAAp * IAAm - la * IAAp * AuxTIR1 + ld * AuxTIAA) + etaARFIAA * (pd * ARFIAA - pa * IAAp * ARF)
   GO:0006412
3. r3: (nothing) => AuxTIR1
   modifiers: Aux, TIR1 (raises the rate), AuxTIAA, IAAp
   rate = 1 / eps * (ka * Aux * TIR1 - kd * AuxTIR1 + (ld + 1) * AuxTIAA - la * AuxTIR1 * IAAp)
   GO:0006461
4. r4: (nothing) => AuxTIAA
   modifiers: AuxTIAA, IAAp, AuxTIR1
   rate = 1 / eps * (la * IAAp * AuxTIR1 - (ld + 1) * AuxTIAA)
   GO:0006461
5. r5: (nothing) => IAAs
   modifier: AuxTIAA
   rate = 1 / eps * (AuxTIAA - muIAAs * IAAs)
   GO:0043241
6. r6: (nothing) => ARFIAA
   modifiers: ARF, IAAp
   rate = pa * ARF * IAAp - pd * ARFIAA
   GO:0006461
7. r7: (nothing) => ARF2
   modifier: ARF
   rate = qa * ARF^2 - qd * ARF2
   GO:0006412
8. r8: (nothing) => Aux
   modifiers: TIR1, AuxTIR1 (raises the rate)
   rate = muAux * (alphaAux - Aux) - 1 / eps * etaAuxTIR1 * (ka * Aux * TIR1 - kd * AuxTIR1)
   GO:0009851
9. r9: (nothing) => PINm
   modifiers: F5a (raises the rate), F5b (raises the rate)
   rate = phiPINp * (lambda1 * F5a + F5b) - PINm
   GO:0009299
10. r10: (nothing) => PINp
   modifier: PINm
   rate = 1 / eps * (deltaPINp * PINm - PINp)
   GO:0006412
11. r11: (nothing) => ARm
   modifiers: F5a (raises the rate), F5b
   rate = phiARp * (lambda1 * F5a + F5b) - ARm
   GO:0009299
12. r12: (nothing) => ARp
   modifier: ARm
   rate = 1 / eps * (deltaARp * ARm - ARp)
   GO:0006412
13. r13: (nothing) => CRm
   modifier: F4
   rate = phiCRp * F4 - CRm
   GO:0009299
14. r14: (nothing) => CRp
   modifier: CRm
   rate = 1 / eps * (deltaCRp * CRm - CRp)
   GO:0006412
15. r15: (nothing) => AHKph
   modifiers: CkAHKph, Ck
   rate = 1 / eps * (rd * CkAHKph - ra * AHKph * Ck)
   GO:0016310
16. r16: (nothing) => Ck
   modifiers: AHKph, CkAHKph
   rate = muCk * (alphaCk - Ck) - etaCkPh / eps * (ra * AHKph * Ck - rd * CkAHKph)
   GO:0009691
17. r17: (nothing) => ARRBph
   modifiers: CkAHKph (raises the rate), CkAHK, ARRBp
   rate = 1 / eps * (ua * CkAHKph * ARRBp - ud * CkAHK * ARRBph)
   GO:0016310
18. r18: (nothing) => ARRAph
   modifiers: CkAHKph (raises the rate), ARRAp, CkAHK, ARRAph
   rate = 1 / eps * (sa * CkAHKph * ARRAp - sd * CkAHK * ARRAph)
   GO:0016310
19. r19: (nothing) => ARRAm
   modifier: F6 (raises the rate)
   rate = phiARRAp * F6 - ARRAm
   GO:0009299
20. r20: (nothing) => ARRAp
   modifiers: ARRAm (raises the rate), CkAHK (raises the rate), ARRAph (raises the rate), CkAHKph
   rate = 1 / eps * (deltaARRAp * ARRAm - ARRAp + etaAHKph * (sd * CkAHK * ARRAph - sa * CkAHKph * ARRAp))
   GO:0006412

Rules and equations
- TIR1 = alphaTIR1 - AuxTIR1 - AuxTIAA
- ARF = alphaARF - 2 * ARF2 - ARFIAA
- ARRBp = alphaARRB - etaAHKph * ARRBph
- CkAHKph = alphaPH - AHKph - ARRAph - ARRBph
- CkAHK = alphaAHK - etaAHKph * (AHKph + CkAHKph)
- F1 = ARF / thetaARF / (1 + ARF / thetaARF + ARF2 / thetaARF2 + ARFIAA / thARFIAA + ARF * IAAp / psiARFIAA + ARF^2 / psiARF + ARRBph / thARRBph)
- F2 = (ARF2 / thetaARF2 + ARF^2 / psiARF) / (1 + ARF / thetaARF + ARF2 / thetaARF2 + ARFIAA / thARFIAA + ARF * IAAp / psiARFIAA + ARF^2 / psiARF + ARRBph / thARRBph)
- F3 = ARRBph / thARRBph / (1 + ARF / thetaARF + ARF2 / thetaARF2 + ARFIAA / thARFIAA + ARF * IAAp / psiARFIAA + ARF^2 / psiARF + ARRBph / thARRBph)
- F4 = ARRBph / thARRBph / (1 + ARRAph / thARRAph + ARRBph / thARRBph)
- F5a = ARF / thetaARF / (1 + ARF / thetaARF + ARF2 / thetaARF2 + ARFIAA / thARFIAA + ARF * IAAp / psiARFIAA + ARF^2 / psiARF)
- F5b = (ARF2 / thetaARF2 + ARF^2 / psiARF) / (1 + ARF / thetaARF + ARF2 / thetaARF2 + ARFIAA / thARFIAA + ARF * IAAp / psiARFIAA + ARF^2 / psiARF)
- F6 = ARp / thetaARp / (1 + ARp / thetaARp)

Parameters
eps = 0.01; lambda1 = 0.1; lambda3 = 0.02; alphaAux = 1; alphaTIR1 = 1; alphaARF = 1; phiIAAp = 100; phiARp = 2; phiPINp = 100; deltaIAAp = 1; deltaARp = 1; deltaPINp = 1
muAux = 0.1; muIAAs = 1; etaAuxTIR1 = 10; etaARFIAA = 1; la = 0.5; ld = 0.1; pa = 10; pd = 10; ka = 100; kd = 1; qa = 1; qd = 1
thetaARF = 0.1; thetaARF2 = 0.01; thARFIAA = 0.1; thetaIAAp = 0.1; thetaARp = 0.1; psiARFIAA = 0.1; psiARF = 0.1; alphaCk = 1; alphaARRB = 2; alphaAHK = 1; alphaPH = 1; phiCRp = 2
phiARRAp = 100; deltaCRp = 1; deltaARRAp = 1; muCk = 0.1; etaAHKph = 1; etaCkPh = 1; ra = 1; rd = 1; ua = 1; ud = 1; sa = 1; sd = 1
thARRAph = 0.1; thARRBph = 0.1